Pathway figure: Sterol regulatory element-binding protein 1 signaling
Paper: Key regulators of lipid metabolism drive endocrine resistance in invasive lobular breast cancer. Tian Du, et al. Breast Cancer Res. 2018;20:106. PMC6124012, F6
Possible Homo sapiens genes, matched automatically to the figure's text: FASN, LDLR, DHCR7

Caption: Proposed working model for role of sterol regulatory element-binding protein 1 (SREBP1) signaling in invasive lobular carcinoma (ILC) long-term estrogen deprivation (LTED) cells. Genes: the upregulated genes in MM134 or SUM44 LTED cells compared with parental cells, which were validated in the in vitro experiments or based on the RNA-sequencing (RNA-Seq) data or both. Black arrow, the potential pathway of SREBP1 promoting the survival of LTED cells
